Rcan1 (regulator of calcineurin 1)
Rattus norvegicus, PhosphoSitePlus regulatory sites

Protein type: Inhibitor
UniProt: Q6IN33

Modified sites with a known effect (3):
- S93 phosphorylation: AQTLHIGsSHLAPPN | domain Calcipressin | function: enzymatic activity, inhibited | process: neural plasticity | note: inhibits calcineurin activity further causing LTP | PMID 32084406
- S108 phosphorylation: PDKQFLIsPPASPPV | domain Calcipressin | function: enzymatic activity, induced | process: neural plasticity | note: induces calcineurin activity and hence LTD | PMID 32084406
- S112 phosphorylation: FLISPPAsPPVGWKQ | domain Calcipressin | function: enzymatic activity, induced | process: neural plasticity | note: induces calcineurin activity and hence LTD | PMID 32084406
